A compound

[Properties]
* Formula: C14H20FN3OSi
* Exact mass: 293.136
* Mol weight: 293.412

[Classification]
* Pesticides > Pesticides > Fungicides > Conazole fungicides

Name of this compound: Simeconazole
KEGG compound C18544

[Cross-references]
* CAS: 149508-90-7
* PubChem: 124489218
* ChEBI: 81819
